NR2E1: pathway-derived functional interactions
Reactome functional interaction network. Organism: Homo sapiens.

NR2E1 inhibits (-) and is acted on by [activation, inhibition] ATF2, EGR1, MAF1, PPARG, TP53.
NR2E1 is acted on by [expression control] CTBP2, SUZ12, TCF12.
NR2E1 is functionally linked, without direction, to [same complex, shared input] MED1, NCOR1, NCOR2.
NR2E1 is functionally linked, without direction, to [same complex] HDAC3, HDAC5, HDAC7.
NR2E1 is functionally linked, without direction, to [same reaction] CHD3, CHD4, HDAC1, HDAC2, JUN, MBD3, MECOM, MTA1, MTA2, MTA3, RBBP4, RBBP7, SALL4, SNAI1, SNAI2.